Text mining of the figure suggests these Homo sapiens genes: STAT6, AHR, ARNT, OVOL1, CYP1A1, FLG, HMOX1, NQO1

Caption: Molecular interactions within the AhR signaling pathway []. In the nucleus, AhR/ARNT complex binds to the XRE sequence, thus initiating the transcription of AhR-responsive genes, such as CYP1A1. CYP1A1 activity is associated with ROS production. Furthermore, AhR ligands are degraded by CYP1A1. Regarding chemically stable ligands, such as dioxins, sustained CYP1A1 activation leads to enhanced ROS generation. On the other hand, several AhR ligands activate nuclear factor-erythroid 2-related factor-2 (Nrf2), a transcription factor, which induces expression of antioxidative enzymes (e.g., heme oxygenase 1 (HMOX1) and NQO1). Moreover, AhR signaling is associated with the differentiation of immune cells, such as Th17 and Treg. Regarding inflammatory skin diseases, such as psoriasis and atopic dermatitis, AhR-mediated IL-22 production plays a crucial role in alleviating skin lesions. AhR/ARNT interaction upregulates filaggrin (FLG) and loricrin (LOR) expression via activation of the OVO-like 1 (OVOL1) transcription factor. Both FLG and LOR play a key role in epidermal differentiation. However, IL-4/IL-13-mediated signal transducer and activator of transcription 6 (STAT6) activation inhibits the OVOL1/FLG/LOR pathway. AhR stimulation may inhibit STAT6 and upregulate FLG and LOR expression. The pathogenic implication of AhR signaling in inflammatory skin diseases is not fully understood as the activation of the AhR/OVOL1/FLG/LOR pathway may become harmful. As the use of rapid metabolizing AhR ligands, such as FICZ, may alleviate skin inflammation, sustainable activation of this pathway by dioxins exacerbates epidermal barrier dysfunction. The scheme is based on previously reported data [,,,]. ↑-activation, upregulation, ↓-downregulation, T-arrow-inhibition.
Paper: A New Insight into the Potential Role of Tryptophan-Derived AhR Ligands in Skin Physiological and Pathological Processes. Monika Szelest, et al. Int J Mol Sci. 2021 Feb;22(3):1104. PMC7865493, F2
Pathway figure: Molecular interactions within the AhR signaling pathway
